LAD1: innate immunity interactions
Curated in InnateDB. Organism: Homo sapiens.

RNF2 (RING1B) physically associates with LAD1 (physical association). anti bait coimmunoprecipitation, epithelial cell, prostate gland, PMID 24457600